L-leucine biosynthesis in Novosphingobium aromaticivorans (strain ATCC 700278 / DSM 12444 / CCUG 56034 / CIP 105152 / NBRC 16084 / F199)

Class: Amino-acid biosynthesis

Sub-pathway: L-leucine from 3-methyl-2-oxobutanoate
Step 2 of 4: 3-isopropylmalate dehydratase large subunit, gene leuC (Saro_1170), UniProt Q2G958, EC 4.2.1.33
  (2R,3S)-3-isopropylmalate = (2S)-2-isopropylmalate [RHEA:32287]
  Cofactors: [4Fe-4S] cluster
  Evidence for the pathway: by sequence model
Step 2 of 4: 3-isopropylmalate dehydratase small subunit, gene leuD (Saro_1173), UniProt Q2G955, EC 4.2.1.33
  (2R,3S)-3-isopropylmalate = (2S)-2-isopropylmalate [RHEA:32287]
  Evidence for the pathway: by sequence model
Step 3 of 4: 3-isopropylmalate dehydrogenase, gene leuB (Saro_2662), UniProt Q2G4X5, EC 1.1.1.85
  (2R,3S)-3-isopropylmalate + NAD(+) = 4-methyl-2-oxopentanoate + CO2 + NADH [RHEA:32271]
  Cofactors: Mg(2+), Mn(2+)
  Location: Cytoplasm
  Function: Catalyzes the oxidation of 3-carboxy-2-hydroxy-4-methylpentanoate (3-isopropylmalate) to 3-carboxy-4-methyl-2-oxopentanoate. The product decarboxylates to 4-methyl-2 oxopentanoate.
  Evidence for the pathway: by sequence model
